References for The Small Molecule Mitochondrial Uncoupler (SMMU) Functional Superfamily (TC 2.B.129)
============================================================

Khailova, L.S., R.S. Kirsanov, T.I. Rokitskaya, V.S. Krasnov, G.A. Korshunova, E.A. Kotova, and Y.N. Antonenko. (2024). Mitochondrial uncoupling caused by a wide variety of protonophores is differently sensitive to carboxyatractyloside in rat heart and liver mitochondria. Biochim. Biophys. Acta. Bioenerg 1865: 149506.
Khailova, L.S., V.S. Krasnov, R.S. Kirsanov, L.B. Popova, V.N. Tashlitsky, E.A. Kotova, and Y.N. Antonenko. (2023). The transient character of mitochondrial uncoupling by the popular fungicide fluazinam is specific for liver. Arch Biochem Biophys 746: 109735.